Organism: Homo sapiens

Regulation collected from pathway and interaction resources:
- ACAT1 (Acetyl-CoA acetyltransferase, mitochondrial) activates [this gene product] [SIGNOR; PMID 31735643]
- NEK1 (Serine/threonine-protein kinase Nek1) inhibits [this gene product] [PhosphoSite, REACH, SIGNOR; PMID 31735643]
- PGAM5 (Serine/threonine-protein phosphatase PGAM5, mitochondrial) activates [this gene product] [SIGNOR; PMID 31735643]
- SIRT6 (NAD-dependent protein deacylase sirtuin-6) inhibits [this gene product] [SIGNOR; PMID 31735643]
- Signalling regulators without a cited paper, each activates [this gene product]: CITED2, CREBBP, EP300, MED1, NCOA1, NRIP1, PPARGC1A, RXRA, RXRB, RXRG, SRA1 [Wang]
- Signalling regulators without a cited paper, each inhibits [this gene product]: JUN, PPARA, RELA, SP1, STAT5A, STAT5B [Wang]
- SP1 (Transcription factor Sp1) induces transcription of [this gene product] [ExTRI, NTNU.Curated, TRRUST, DoRothEA confidence D; PMID 7784173, 9872397]
- AR (Androgen receptor) regulates transcription of [this gene product] [HTRIdb; PMID 20610535]
- FOXO1 (Forkhead box protein O1) represses transcription of [this gene product] [TFactS; PMID 16492665]
- NEUROD6 (Neurogenic differentiation factor 6) induces transcription of [this gene product] [ExTRI, NTNU.Curated; PMID 12562512]
- SREBF1 (Sterol regulatory element-binding protein 1) induces transcription of [this gene product] [TFactS; PMID 12177166]
- SREBF2 (Sterol regulatory element-binding protein 2) induces transcription of [this gene product] [TFactS; PMID 12177166]
- TEAD2 (Transcriptional enhancer factor TEF-4) induces transcription of [this gene product] [NTNU.Curated; PMID 22190458]
- TP53 (Cellular tumor antigen p53) represses transcription of [this gene product] [ExTRI, NTNU.Curated; PMID 23334421]
- Dephosphorylation at Ser336 by PGAM5 [SIGNOR; PMID 31735643]
- Phosphorylation at Ser336 by NEK1 [PhosphoSite, REACH, SIGNOR; PMID 31735643]
- Acetylation at Lys337 by ACAT1 [SIGNOR; PMID 31735643]
- Deacetylation at Lys337 by SIRT6 [SIGNOR; PMID 31735643]
- Binding partners, no direction known: [this gene product] [HINT, HuRI, IntAct; PMID 24998673, 34547241, 35819845, 32296183]

Intercellular roles and location: intracellular

Target: ME1
Identifier: P48163
Protein name: NADP-dependent malic enzyme